A human signalling or metabolic network element (an asterisk marks a variant)

## Definition
TNFSF10 -> TNFRSF10 -> (RIPK1+RIPK3)

## Steps
Step 1: TNFSF10 activates TNFRSF10 (TNFRSF10B, TNFRSF10A).
Step 2: TNFRSF10 activates (RIPK1+RIPK3).

## Genes
* TNFSF10; TNF superfamily member 10 (GeneID 8743)
* TNFRSF10B; TNF receptor superfamily member 10b (GeneID 8795)
* TNFRSF10A; TNF receptor superfamily member 10a (GeneID 8797)
* RIPK1; receptor interacting serine/threonine kinase 1 (GeneID 8737)
* RIPK3; receptor interacting serine/threonine kinase 3 (GeneID 11035)

Name of this network: TNFSF10-RIPK1/3 signaling pathway
KEGG network element N01631, Homo sapiens
Type: Reference

## Network maps
* Necroptosis (nt06527)

## References
* Dondelinger Y et al. An evolutionary perspective on the necroptotic pathway. Trends Cell Biol 26:721-32 (2016) doi:10.1016/j.tcb.2016.06.004
* Lafont E et al. Paving TRAIL's Path with Ubiquitin. Trends Biochem Sci 43:44-60 (2018) doi:10.1016/j.tibs.2017.11.002
